Organism: Homo sapiens

Causal relations, from stimulus to outcome:
- IL1A (Interleukin-1 alpha) [extracellular] up-regulates the activity of IL1R1 [receptor] by binding.
  Evidence (PMID 7964161; Homo sapiens, monocyte): Interleukin-1 receptor (il-1r) is a cytokine receptor which binds interleukin 1.
  Evidence (PMID 9565970; Homo sapiens, brain cancer cell): Il-1ri is responsible for il-1 signaling
- IL1B (Interleukin-1 beta) [extracellular] up-regulates IL1R1 [receptor] by binding.
  Evidence (PMID 9625767; Homo sapiens, skin): Il-1 binding to its receptor triggers a cascade of signaling events, including activation of the stress-activated mitogen-activated protein (map) kinases, c-jun nh2-terminal kinase (jnk) and p38 map kinase, as well as transcription factor nuclear factor kappab (nf-kappab).
- IL1RN (Interleukin-1 receptor antagonist protein) [extracellular] down-regulates the activity of IL1R1 [receptor] by binding.
  Evidence (PMID 2876877; Homo sapiens): Homozygous truncating mutations result in lack of secreted interleukin-1–receptor antagonist protein, which inhibits the proinflammatory cytokines interleukin-1α and interleukin-1β
- PELI1 (E3 ubiquitin-protein ligase pellino homolog 1) stabilizes BIRC3 by ubiquitination.
  Evidence (PMID 27248820; Homo sapiens, NCI-H1299 cell): Notably, Pellino-1 directly interacted with cIAP2 and stabilized cIAP2 through lysine63-mediated polyubiquitination via its E3 ligase activity.
- PELI1 increases the expression of IRAK1 by ubiquitination.
  Evidence (PMID 17997719; Homo sapiens): These results were consistent with the observations made in vitro, namely that pellino isoforms are activated by irak1-catalysed phosphorylation and that, once activated, can ubiquitinate irak1 in cells.
- IL1R1 (Interleukin-1 receptor type 1) [receptor] up-regulates the activity of IRAK1 (indirect).
  Evidence (PMID 14625308; Homo sapiens, HEK-293 cell): Formation of the signaling il-1 receptor complex results in the activation and hyperphosphorylation of irak-1.
- IL1R1 [receptor] up-regulates the activity of IL1RAP [receptor] by binding.
  Evidence (PMID 10854325; Homo sapiens, HEK-293 cell): Binding of IL-1 to its receptor results in rapid assembly of a membrane-proximal signalling complex that consists of two different receptor chains (IL-1Rs), IL-1RI and IL-1RAcP, the adaptor protein MyD88, the serine/threonine kinase IRAK and a new protein, which we have named Tollip. Here we show that, before IL-1β treatment, Tollip is present in a complex with IRAK, and that recruitment of Tollip–IRAK complexes to the activated receptor complex occurs through association of Tollip with IL-1RAcP. Co-recruited MyD88 then triggers IRAK autophosphorylation, which in turn leads to rapid dissociation of IRAK from Tollip (and IL-1Rs)
- IL1R1 [receptor] up-regulates the activity of MYD88 by binding.
  Evidence (PMID 10217414; Homo sapiens, EL-4 cell): Interleukin-1 (il-1) stimulates the association of the il-1 receptor-associated protein kinase (irak) with the heterodimer of il-iri and il-iracp via the adapter protein myd88.
- IRAK1 (Interleukin-1 receptor-associated kinase 1) up-regulates the activity of TRAF6 by binding.
  Evidence (PMID 12242293; Homo sapiens): We now find that the phosphorylated IRAK in turn recruits TRAF6 to the receptor complex (complex I), which differs from the previous concept that IRAK interacts with TRAF6 after it leaves the receptor. IRAK then brings TRAF6 to TAK1
  Evidence (PMID 8837778; Homo sapiens, HEK-293 cell): Il-1 treatment of 293 cells induces the association of traf6 with irak.
- IL1RAP (Interleukin-1 receptor accessory protein) [receptor] down-regulates the activity of TOLLIP by binding.
  Evidence (PMID 10854325; Homo sapiens, HEK-293 cell): Binding of IL-1 to its receptor results in rapid assembly of a membrane-proximal signalling complex that consists of two different receptor chains (IL-1Rs), IL-1RI and IL-1RAcP, the adaptor protein MyD88, the serine/threonine kinase IRAK and a new protein, which we have named Tollip. Here we show that, before IL-1β treatment, Tollip is present in a complex with IRAK, and that recruitment of Tollip–IRAK complexes to the activated receptor complex occurs through association of Tollip with IL-1RAcP. Co-recruited MyD88 then triggers IRAK autophosphorylation, which in turn leads to rapid dissociation of IRAK from Tollip (and IL-1Rs)
- MYD88 (Myeloid differentiation primary response protein MyD88) up-regulates the activity of IRAK1 by binding.
  Evidence (PMID 10217414; Mus musculus, EL-4 cell): Interleukin-1 (il-1) stimulates the association of the il-1 receptor-associated protein kinase (irak) with the heterodimer of il-iri and il-iracp via the adapter protein myd88. Myd88 binds to both irak (il-1 receptor-associated kinase) and the heterocomplex (the signaling complex) of the two receptor chains and thereby mediates the association of irak with the receptor.
- MYD88 up-regulates the activity of IRAK4 by binding.
  Evidence (PMID 17548806; Homo sapiens, B-lymphocyte): St2825 interfered with recruitment of irak1 and irak4 by myd88, causing inhibition of il-1beta-mediated activation of nf-kappab transcriptional activity.
- TRAF6 (TNF receptor-associated factor 6) up-regulates the activity of TAB2 by binding.
  Evidence (PMID 25290089; Homo sapiens): The irak1/traf6 complex can also activate jnk and p38 signalling through assembly of a catalytically active tab2-tab3-tak1 complex.
- TRAF6 up-regulates the activity of MAP3K7 by ubiquitination at Lys34 (NFEEIDYkEIEVEEV).
  Evidence (PMID 18758450; Homo sapiens): Intriguingly, TGF-beta-induced TRAF6-mediated Lys 63-linked polyubiquitylation of TAK1 Lys 34 correlates with TAK1 activation. Our data show that TGF-beta specifically activates TAK1 through interaction of TbetaRI with TRAF6, whereas activation of Smad2 is not dependent on TRAF6.
- MAP3K7 (Mitogen-activated protein kinase kinase kinase 7) up-regulates the activity of IKK-complex (complex) by phosphorylation.
  Evidence (PMID 21232017; Homo sapiens): Tak1 become activated and then phosphorilates and activates ikk2 whic in turn now phosphorylates ikba, marking it for k48-ubiquitination and proteasomal degradation.
- MAP3K7 up-regulates IKK-complex (complex) by phosphorylation.
  Evidence (PMID 11460167; Homo sapiens): Tak1 kinase complex phosphorylates and activates ikk in a manner that depends on traf6 and ubc13-uev1a
- TOLLIP (Toll-interacting protein) down-regulates the activity of IRAK1 by binding.
  Evidence (PMID 10854325; Homo sapiens, HEK-293 cell): Binding of IL-1 to its receptor results in rapid assembly of a membrane-proximal signalling complex that consists of two different receptor chains (IL-1Rs), IL-1RI and IL-1RAcP, the adaptor protein MyD88, the serine/threonine kinase IRAK and a new protein, which we have named Tollip. Here we show that, before IL-1β treatment, Tollip is present in a complex with IRAK, and that recruitment of Tollip–IRAK complexes to the activated receptor complex occurs through association of Tollip with IL-1RAcP. Co-recruited MyD88 then triggers IRAK autophosphorylation, which in turn leads to rapid dissociation of IRAK from Tollip (and IL-1Rs)
- IRAK4 (Interleukin-1 receptor-associated kinase 4) up-regulates the activity of IRAK1 by phosphorylation at Thr387 (RTQTVRGtLAYLPEE), Ser376 (GSSPSQSsMVARTQT).
  Evidence (PMID 17337443; Mus musculus, macrophage): Analyses of embryonic fibroblasts and macrophages obtained from IRAK-4 KD mice demonstrate lack of cellular responsiveness to stimulation with IL-1beta or a Toll-like receptor 7 (TLR7) agonist. IRAK-4 kinase deficiency prevents the recruitment of IRAK-1 to the IL-1 receptor complex and its subsequent phosphorylation and degradation.
  Evidence (PMID 11960013; in vitro): In vitro the IRAK-1 activation loop is a good substrate for IRAK-4, and that T387 and S376 are the main sites of phosphorylation by both IRAK-1 and IRAK-4.
  Evidence (PMID 11960013; Homo sapiens, HEK-293 cell): In addition, IRAK-4 is able to phosphorylate IRAK-1, and overexpression of dominant-negative IRAK-4 is blocking the IL-1-induced activation and modification of IRAK-1, suggesting a role of IRAK-4 as a central element in the early signal transduction of Toll/IL-1 receptors, upstream of IRAK-1.
- TAB2 (TGF-beta-activated kinase 1 and MAP3K7-binding protein 2) up-regulates the activity of MAP3K7 by binding.
  Evidence (PMID 14633987; Homo sapiens): These results suggest that TAB2 and TAB3 function redundantly as mediators of TAK1 activation in IL-1 and TNF signal transduction.
- IKK-complex (complex: IKBKB, CHUK, IKBKG) down-regulates NFKBIA by phosphorylation at Ser32 (LLDDRHDsGLDSMKD), Ser36 (RHDSGLDsMKDEEYE).
  Evidence (PMID 9346241; Homo sapiens): We described the purification of a 900 kda protein kinase complex, the ikb kinase (ikk), that phosphorylates ikbalfa and ikbbeta at the sites that mediate their ubiquitination and degradation
  Evidence (PMID 21232017; Homo sapiens): Tak1 become activated and then phosphorilates and activates ikk2 which in turn now phosphorylates ikba, marking it for k48-ubiquitination and proteasomal degradation
- IKK-complex (complex) destabilizes NFKBIA by phosphorylation at Ser36 (RHDSGLDsMKDEEYE).
  Evidence (PMID 9346241; Homo sapiens, HeLa cell): We described the purification of a 900 kda protein kinase complex, the ikb kinase (ikk), that phosphorylates ikbalfa and ikbbeta at the sites that mediate their ubiquitination and degradation
- NFKBIA (NF-kappa-B inhibitor alpha) down-regulates the activity of NfKb-p65/p50 (complex) [nuclear factor] by binding.
  Evidence (PMID 1340770; Homo sapiens): Nf-kappa b is an inducible transcription factor comprised of a 50-kd (p50) and a 65-kd (p65) subunit. Induction of nf-kappa b activity, which is a critical event in many signal transduction pathways, involves release from a cytoplasmic inhibitory protein, i kappa b, followed by translocation of the active transcription factor complex into the nucleus. we demonstrate by in vitro and in vivo methods that the recently cloned i kappa b/mad-3 interacts with both the p50 and p65 subunits of nf-kappa b
  Evidence (PMID 9914500; Homo sapiens): In nonstimulated cells, nf-kappab is present in the cytosol where it is complexed to its inhibitor ikappab however, we found that only one of the activities, namely the ikk1/2 complex, exists as a pre-assembled kinase-substrate complex in which the ikks are directly or indirectly associated with several nf-kappab-related and ikappab-related proteins: rela, relb, crel, p100, p105, ikappa balpha, ikappa bbeta and ikappa bepsilon.
- NfKb-p65/p50 (complex: NFKB1, RELA) [nuclear factor] increases the expression of IL1RN [extracellular] by transcriptional regulation (indirect).
  Evidence (PMID 20032313; Homo sapiens, neutrophil, monocyte): The interleukin 1 receptor antagonist (IL-1ra) is an important negative regulator of the inflammatory response, whose genetic deficiency has been recently shown to cause a severe autoinflammatory syndrome in humans. In this study we characterized the molecular mechanisms whereby interleukin 10 (IL-10) potentiates IL-1ra transcription in LPS-stimulated monocytes and neutrophils.
- NfKb-p65/p50 (complex) [nuclear factor] increases the expression of BIRC3 by transcriptional regulation (indirect).
  Evidence (PMID 9916987; Homo sapiens): The iaps have been shown to be induced by nf-kappab or v-rel in multiple cell lines and conversely, hiap1 and hiap2 have been shown to activate nf-kappab possibly forming a positive feed-back loop.
- NfKb-p65/p50 (complex) [nuclear factor] up-regulates Inflammation (phenotype) (indirect).
  Evidence (PMID 20457564; Homo sapiens): The nuclear factor NF-kappaB pathway has long been considered a prototypical proinflammatory signaling pathway, largely based on the role of NF-kappaB in the expression of proinflammatory genes including cytokines, chemokines, and adhesion molecules.

Genes: BIRC3, CHUK, IKBKB, IKBKG, IL1A, IL1B, IL1R1, IL1RAP, IL1RN, IRAK1, IRAK4, MAP3K7, MYD88, NFKB1, NFKBIA, PELI1, RELA, TAB2, TOLLIP, TRAF6

Pathway: IL1 Signaling
SIGNOR pathway: SIGNOR-IL1R

Interleukin-1 (IL-1) is a proinflammatory cytokine produced by activated macrophages, endothelial cells, B cells and fibroblasts. IL-1 play a central role in inflammation and host defence against infection. The signalling pathways involve two adapter proteins, MyD88 and Tollip, which via two IL-1 receptor-associated kinases (IRAK and IRAK-2) activate transcription factors such as nuclear factor-kappa B.